Delamanid suppresses CXCL10 expression via regulation of JAK/STAT1 signaling and correlates with reduced inflammation in tuberculosis patients
Delamanid suppresses CXCL10 expression via regulation of JAK/STAT1 signaling and correlates with reduced inflammation in tuberculosis patients. Min Qiao, et al. Front Immunol. 2022;13:923492. PMC9679411, F6

Schematic representation of putative interaction of DLM with JAK2/STAT1 signaling pathways. Schema illustrates the mechanism that DLM inhibits cell migration by suppressing the JAK2/STAT1 signaling pathway. DLM inhibited the phosphorylation (Tyr1007) and activation of JAK2 and then further inhibited the phosphorylation (Ser727) and activation of STAT1. These further induced the decrease of the downstream genes of STAT1, such as CXCL10, which participated in inflammation by promoting cell migration and ultimately resulted in the progression of TB.

Candidate Homo sapiens genes, from OCR of the figure and alias matching: JAK2, CXCL10, AN
